a uridine in rRNA (cpd42551) in ModelSEED biochemistry

Consumed in:
- S-Adenosyl-L-methionine + a uridine in rRNA <=> S-Adenosyl-homocysteine + H+ + a 2'-O-methyluridine in rRNA (rxn53643)
- a uridine in rRNA <=> a pseudouridine in rRNA (rxn53725)